Reaction class: C1y-C2b:C7x-*:C1y+R-C2b+R; C1y-C2b:O7x-*:C1y+R-C2b+R
KEGG reaction class RC03571 (atom-type changes at the reaction centre, the different atoms and the matched atoms)

[Substrate-product pairs]
- cis-3-Alkyl-4-alkyloxetan-2-one / cis-Alkene

[Reactions]
- cis-3-Alkyl-4-alkyloxetan-2-one <=> cis-Alkene + CO2 (R12257)
